A KEGG ortholog group

## Pathways
  ABC transporters (map02010)

Name of this ortholog: iron-desferrioxamine transport system substrate-binding protein
KEGG ortholog K25287
Symbol: desE
